iEC042_1314: Cysteine Metabolism
Organism: Escherichia coli 042
14 reactions and 25 genes.

- Cys Gly + H2O → L-Cysteine + Glycine in the cytosol. Alanyl aminopeptidase (cys-gly) (EC 3.4.11.2, 3.4.13.18, 3.4.11.23, 3.4.11.1, 3.4.13.-), encoded by pepD or pepN or pepA or pepB. Rhea 28786, 28785; KEGG R00899; MetaNetX MNXR95828.
- L-Cysteine + H2O → Hydrogen sulfide + Ammonium + Pyruvate in the cytosol. Cysteine Desulfhydrase (EC 4.4.1.28, 4.4.1.8, 4.4.1.1), encoded by tnaA or metC. Rhea 24932, 24931; KEGG R00782; MetaNetX MNXR96994.
- O-Acetyl-L-serine + Hydrogen sulfide → Acetate + L-Cysteine + H+ in the cytosol. Cysteine synthase (EC 2.5.1.47, 2.5.1.65), encoded by cysK or cysM. Rhea 14829, 14831; KEGG R00897; MetaNetX MNXR97007.
- D-Cysteine + H2O → Hydrogen sulfide + Ammonium + Pyruvate in the cytosol. D-cysteine desulfhydrase (EC 4.4.1.15), encoded by dcyD. Rhea 11269, 11270; KEGG R01874; MetaNetX MNXR96992.
- 3-Sulfino-L-alanine + 2 H+ → L-Alanine + Sulfur dioxide in the cytosol. L-cysteine sulfinic acid desulfurase (EC 4.1.1.12, 4.4.1.1), encoded by csdA. KEGG R00863; MetaNetX MNXR97008.
- Hydrogen cyanide + Mercaptopyruvate → H+ + Pyruvate + Thiocyanate in the cytosol. 3-mercaptopyruvate sulfurtransferase (EC 2.8.1.2), encoded by sseA. Rhea 21741, 21740; KEGG R03106; MetaNetX MNXR138585.
- Acetyl-CoA + L-Serine ⇌ O-Acetyl-L-serine + CoA in the cytosol. Serine O-acetyltransferase (EC 2.3.1.30), encoded by cysE. Rhea 24560, 24563; KEGG R00586; MetaNetX MNXR104275.
- ATP + GTP + H2O + Sulfate → Adenosine 5'-phosphosulfate + GDP + Phosphate + Diphosphate in the cytosol. Sulfate adenyltransferase (EC 2.7.7.4), encoded by cysN and cysD. MetaNetX MNXR104241.
- Adenosine 5'-phosphosulfate + ATP → ADP + H+ + 3'-Phosphoadenylyl sulfate in the cytosol. Adenylyl-sulfate kinase (EC 2.7.1.25), encoded by cysC. Rhea 24155, 24152; KEGG R00509; MetaNetX MNXR95159.
- 3'-Phosphoadenylyl sulfate + Reduced thioredoxin → 2 H+ + Adenosine 3',5'-bisphosphate + Sulfite + Oxidized thioredoxin in the cytosol. Phosphoadenylyl-sulfate reductase (thioredoxin) (EC 1.8.4.8), encoded by (cysH and trxC) or (cysH and trxA). KEGG R02021; MetaNetX MNXR102376.
- H2O + Adenosine 3',5'-bisphosphate → AMP + Phosphate in the cytosol. 3',5'-bisphosphate nucleotidase (EC 3.1.3.7, 3.1.3.97), encoded by cysQ. Rhea 10041, 10040; KEGG R00188; MetaNetX MNXR96321.
- 5 H+ + 3 NADPH + Sulfite → 3 H2O + Hydrogen sulfide + 3 NADP+ in the cytosol. Sulfite reductase (NADPH2) (EC 1.8.1.2), encoded by cysI and cysJ. Rhea 13802, 13803; KEGG R00858; MetaNetX MNXR104650.
- Glutaredoxin (reduced) + 3'-Phosphoadenylyl sulfate → Glutaredoxin (oxidized) + 2 H+ + Adenosine 3',5'-bisphosphate + Sulfite in the cytosol. Phosphoadenylyl-sulfate reductase (glutaredoxin) (EC 1.8.4.8), encoded by (cysH and grxA) or (cysH and grxB) or (cysH and EC042_1823) or (cysH and grxC). MetaNetX MNXR102377.
- 2 Reduced glutathione + S-Sulfo-L-cysteine → L-Cysteine + Oxidized glutathione + H+ + Sulfite in the cytosol. S-sulfo-L-cysteine sulfite lyase, no gene assigned. MetaNetX MNXR104299.